acetaldehyde:acceptor oxidoreductase
KEGG reaction R00326

[Equation]
Acetaldehyde + Acceptor + H2O <=> Acetate + Reduced acceptor

[Compounds]
* H2O (C00001, H2O)
* Acceptor (C00028)
* Reduced acceptor (C00030)
* Acetate (C00033, C2H4O2)
* Acetaldehyde (C00084, C2H4O)

[Substrate-product pairs]
* Acetate / Acetaldehyde (RC00047)

[Pathways]
* Pyruvate metabolism (map00620)

[Enzymes]
* carboxylate reductase (EC 1.2.99.6)
